Organism: Drosophila melanogaster

Ligands in cell-cell communication lists:
1. ATP6AP2 (ATPase H(+)-transporting accessory protein 2): listed by FlyPhoneDB2; other; low rank; prediction
2. Acer (Angiotensin-converting enzyme-related protein): listed by FlyPhoneDB2; other; low rank; prediction
3. Adgf-A: listed by FlyPhoneDB2; other; low rank; prediction
4. Ag5r: listed by FlyPhoneDB2; other; moderate rank; prediction
5. BthD (Selenoprotein BthD): listed by FlyPhoneDB2; other; low rank; prediction
6. CG1299: listed by FlyPhoneDB2; other; low rank; prediction
7. CG13282: listed by FlyPhoneDB2; other; moderate rank; prediction
8. CG16995: listed by FlyPhoneDB2; other; moderate rank; prediction
9. CG17633 (Zinc carboxypeptidase A 1): listed by FlyPhoneDB2; other; low rank; prediction
10. CG18641: listed by FlyPhoneDB2; other; moderate rank; prediction
11. CG31145 (Extracellular serine/threonine protein CG31145): listed by FlyPhoneDB2; other; low rank; prediction
12. CG31954: listed by FlyPhoneDB2; other; moderate rank; prediction
13. CG4267: listed by FlyPhoneDB2; other; moderate rank; prediction
14. CG42780: listed by FlyPhoneDB2; other; moderate rank; prediction
15. CG6271: listed by FlyPhoneDB2; other; moderate rank; prediction
16. CG7432: listed by FlyPhoneDB2; other; moderate rank; prediction
17. CG8642: listed by FlyPhoneDB2; other; moderate rank; prediction
18. CG9849 (PRADC1-like protein): listed by FlyPhoneDB2; other; low rank; prediction
19. GIIIspla2: listed by FlyPhoneDB2; other; low rank; prediction
20. GILT3 (GILT-like protein 3): listed by FlyPhoneDB2; other; low rank; prediction
21. Ilp1 (Insulin-like peptide 1): listed by FlyPhoneDB2; other; low rank; prediction
22. Lar (Tyrosine-protein phosphatase Lar): listed by FlyPhoneDB2; other; high rank; annotation
23. Mmp1: listed by FlyPhoneDB2; other; moderate rank; prediction
24. Mmp2 (Matrix metalloproteinase-2): listed by FlyPhoneDB2; other; moderate rank; prediction
25. Np: listed by FlyPhoneDB2; other; moderate rank; prediction
26. Obp56d (General odorant-binding protein 56d): listed by FlyPhoneDB2; other; low rank; prediction
27. PGRP-SA (Peptidoglycan-recognition protein SA): listed by FlyPhoneDB2; other; moderate rank; prediction
28. PGRP-SC2 (Peptidoglycan-recognition protein SC2): listed by FlyPhoneDB2; other; moderate rank; prediction
29. Sems (Seminase): listed by FlyPhoneDB2; other; moderate rank; prediction
30. Timp (Tissue inhibitor of metalloproteinase): listed by FlyPhoneDB2; other; low rank; prediction
31. Vago (Protein Vago): listed by FlyPhoneDB2; other; low rank; prediction
32. alphaTry (Trypsin alpha): listed by FlyPhoneDB2; other; moderate rank; prediction
33. antr: listed by FlyPhoneDB2; other; moderate rank; prediction
34. deltaTry (Trypsin delta): listed by FlyPhoneDB2; other; moderate rank; prediction
35. dpp (Protein decapentaplegic): listed by FlyPhoneDB2; other; moderate rank; prediction
36. myo: listed by FlyPhoneDB2; other; moderate rank; prediction
37. sli (Protein slit): listed by FlyPhoneDB2; Slit-Robo signaling pathway; high rank; annotation

Receptor: Sdc
Protein name: Syndecan